MNXR144592: Electron-transferring-flavoprotein:ubiquinone oxidoreductase

Reaction: ubiquinol-2 + Electron-transferring flavoprotein = Reduced electron-transferring flavoprotein + ubiquinone-2
Not balanced or not checked.
Compounds:
- ubiquinol-2 (MNXM13204; chebi:167578), C19H28O4, charge 0, SMILES COC1=C(O)C(C)=C(C/C=C(\C)CCC=C(C)C)C(O)=C1OC
- Electron-transferring flavoprotein (MNXM2228; keggC:C04253)
- Reduced electron-transferring flavoprotein (MNXM162270; keggC:C04570)
- ubiquinone-2 (MNXM723089; chebi:46372), C19H26O4, charge 0, SMILES COC1=C(OC)C(=O)C(C/C=C(\C)CCC=C(C)C)=C(C)C1=O
EC numbers: 1.5.5.1 (electron-transferring-flavoprotein dehydrogenase)

The same reaction in each source database:
- ModelSEED rxn06692 (Electron-transferring-flavoprotein:ubiquinone oxidoreductase; R04433): Q + Reduced electron-transferring flavoprotein = QH2 + Electron-transferring flavoprotein
